Protein complexes predicted from mass spectrometry experiments, hu.MAP 3.0, confidence level 1 of 6 (1 is the highest)
Organism: Homo sapiens

Complex 01160.1: ZFAND5, MYH11
Complex 01161.1: SMDT1, MCUB
Complex 01162.1: PCP4, ARSF, GPLD1, ENPP4
Complex 01163.1: SPATA20, RAVER2
Complex 01164.1: MTERF4, MND1, PSMC3IP
Complex 01165.1: EIF2A, DIS3
Complex 01166.1: LHX6, CARD8
Complex 01167.1: HNRNPR, SYNCRIP, KHDRBS3
Complex 01168.1: MGAT5B, PLEKHM3
Complex 01169.1: MYF6, ID1, NHLH2, ASCL4, TWIST2, FERD3L, TCF12
Complex 01170.1: CYP2C8, CYP2C18, SLC75A1, AACS, TMEM260
Complex 01171.1: YKT6, KCNN4
Complex 01172.1: TMC7, GPR141
Complex 01173.1: SCO2, ARSA, MESD
Complex 01174.1: PTPN6, NSUN7
Complex 01175.1: LAMB1, LAMC1
Complex 01176.1: GMPPA, GMPPB
Complex 01177.1: MX1, P31941, P57059, SIK2
Complex 01178.1: HDGF, HDGFL2, BACC1
Complex 01179.1: IPO5, ARMCX3
Complex 01180.1: EGR1, MIDN
Complex 01181.1: RALA, RALB
Complex 01182.1: PID1, RIPK4, DNAH2
Complex 01183.1: PPIL3, MAP3K4
Complex 01184.1: GPAA1, THY1, PIGK, PIGS, PIGU
Complex 01185.1: C2orf72, INPP4B, SLC31A1, SLC31A2, ACP2, MEAK7, TMEM151A, DTWD1, CERK, EXD2
Complex 01186.1: LYPD3, TMC4, PHTF2, DNAJC22, ULBP2, PHTF1
Complex 01187.1: NACA, ZNF544, ZNF227, MAP3K20
Complex 01188.1: NTRK3, SH3BP4
Complex 01189.1: DAD1, TUSC3
Complex 01190.1: ODAM, NISCH
Complex 01191.1: GLRA3, GCNT3
Complex 01192.1: ATP1A2, LIMK1, RXFP2, C22orf15
Complex 01193.1: PRPF4, SNU13, ZGPAT
Complex 01194.1: IGSF3, CDR2, C4orf46
Complex 01195.1: MCM3AP, SLC25A16, MGARP, HSPA12B, STK33
Complex 01196.1: RPS4Y2, LYAR
Complex 01197.1: NAP1L3, TSPYL1
Complex 01198.1: NEK4, MPRIP
Complex 01199.1: RGS12, ARL4C, FBXO33
